yoaN
Bacillus subtilis 168, DBTBS 4.1

Genes
Genes Synonyms Direction Genome position Function COG ID
yoaN oxdD - 2037601..2038779 COG2140GR

Operon evidence: Northern blotting (1.2 kb transcript)
Reference: Costa T, et al. (2004), Genbank AF027868

Promoters

Binding factor Regulation Location Absolute position Binding seq.(cis-element) Experimental evidence
GerE Negative ND ND ND Costa T, et al. (2004): NB SDS-PAGE RG, GFP localization
SigK Promoter -37:+15 2038795..2038846 TAGGCACAGCAATCTAAGATTCTGCATAGGCTGAAATAAAATCTTGTTCATT Costa T, et al. (2004): NB RG HM
Eichenberger P, et al. (2004): Race-PCR

Terminator

Terminator sequence Absolute position Position from stop codon Free energy [kcal/mol] Downstream of
TAAATCCCTATATATACGTTATGTAGGGTTTTTCTGCTTGAAT
     >>>>>>>>>     <<<<<<<<<
2037498..2037520
81..103
-11.1
yoaN
